Organism: Clostridium tetani (strain Massachusetts / E88)

Sub-pathway: dimethylallyl diphosphate from (2E)-4-hydroxy-3-methylbutenyl diphosphate
Step 1 of 1: 4-hydroxy-3-methylbut-2-enyl diphosphate reductase, gene ispH (CTC_01314), UniProt Q895G2, EC 1.17.7.4
  isopentenyl diphosphate + 2 oxidized [2Fe-2S]-[ferredoxin] + H2O = (2E)-4-hydroxy-3-methylbut-2-enyl diphosphate + 2 reduced [2Fe-2S]-[ferredoxin] + 2 H(+) [RHEA:24488]
  dimethylallyl diphosphate + 2 oxidized [2Fe-2S]-[ferredoxin] + H2O = (2E)-4-hydroxy-3-methylbut-2-enyl diphosphate + 2 reduced [2Fe-2S]-[ferredoxin] + 2 H(+) [RHEA:24825]
  Cofactors: [4Fe-4S] cluster
  Evidence for the pathway: by sequence model

Pathway: dimethylallyl diphosphate biosynthesis (isoprenoid biosynthesis) in Clostridium tetani (strain Massachusetts / E88).
